A KEGG ortholog group

Functional classification
  KEGG Orthology (KO) > Brite Hierarchies > Protein families: signaling and cellular processes > Transporters
  Transporters > Other transporters > Aquaporins and small neutral solute transporters > Aquaporins

Name of this ortholog: aquaporin SIP
KEGG ortholog K09875
Symbol: SIP

Genes in model organisms
  Arabidopsis thaliana (thale cress): SIP1A, SIP2;1, SIP1;2
  Oryza sativa japonica (Japanese rice): OsSIP1, OsSIP2

Cross-references
  GO: 0015250
  TC: 1.A.8
